Ajmaline
organism not stated, Comparative Toxicogenomics Database, MeSH D000404

Ajmaline results in decreased activity of protein:
- CYP2D (PMID 1438522)
